EC 3.1.4.35: 3',5'-cyclic-GMP phosphodiesterase (BRENDA) (part 9 of 11)
Reaction: guanosine 3',5'-cyclic phosphate + H2O = GMP

Subunits:
- 88000, alpha-subunit + 84000, beta-subunit + 13000-14000, gamma-subunit, SDS-PAGE; Bos taurus [Tar 1994]
- 88000, alpha-subunit, + 84000, beta-subunit, + 1100, gamma-subunit, inhibitory, SDS-PAGE; Bos taurus [Hurley 1982a]
- PDE holoenzyme consists of a catalytic dimer Palpa,beta to which the inhibitory Pgamma subunits bind; Rana sp. [Cote 2000]
- alpha-subunit of transducin interacts with the inhibitory gamma subunit of PDE6 thereby activating the enzyme. Interaction requires activated alpha-subunit of transducin and involves the C-terminus of PDE6 gamma-subunit, particularly residue 73; Bos taurus [Grant 2006]
- binding sites of catalytic subunits alpha and beta of PDE6 are accessible to excess inhibitory subunit gamma in the light, once endogenous gamma subunit has been displaced from its binding site by transducin alpha-subunit-GTP; Mus musculus [Tsang 2006]
- enzyme forms a catalytic Palphabeta heterodimer in complex with two Pgamma inhibitory subunits. The N-terminal V16-F30 region of inhibitory subunit Pgamma interacts with the Palphabeta GAFa domain, and the Pgamma F73-I87 C-terminus interacts with the Palphabeta catalytic domain, indicating a linear and extended interaction between Pgamma and Palphabeta. Pgamma may interact with Palpha and Pbeta simultaneously; Bos taurus [Guo 2006]
- isoform PDE5 is associated with protein phosphatase 1; Oryctolagus cuniculus [Murthy 2008a]
- isoform PDE6 delta subunit interacts with G protein-coupled receptor IP. Isoprenylation of IP is critical for this interaction, and overexpression of PDE6 delta subunit increases the initial internalization but facilitates the return of IP to the cell surface in presence of agonist. Depletion of PDE6 delta subunit abolishes cicaprost-induced internalization of IP; Homo sapiens [Wilson 2006]
- rod photoreceptor cGMP phosphodiesterase consists of a catalytic subunit complex, Palphabeta, and two inhibitory subunits, Pgamma. Isolation of Palphalphabetagammaagammadelta and Palphabetagammadeltadelta suggests that one C-terminus of Palphabeta is involved in the Palphabetagammagamma interaction with membranes, and that Pgamma dissociation opens another C-terminus for Pdelta, a prenyl-binding protein, binding, which may lead to the expression of high PDE activity. Extraction, isolation and analysis of diverse subunit complexes, detailed overview; Bos taurus [Yamazaki 2010b]
- two homologous noncatalytic cyclic GMP-binding sites located in the N-terminal half of PDE5; Homo sapiens [Liu 2002]
- x * 10000, SDS-PAGE, isoform PDE6 gamma-subunit; Bos taurus [Guo 2007]
- x * 61756, deduced from nucleotide sequence; Rattus norvegicus [van Staveren 2002]
- x * 98000, immunoblot; Mus musculus [Giordano 2001]
- x * 99000, SDS-PAGE of recombinant His-tagged protein; Homo sapiens [Zoraghi 2007]
- dimer (2 * 105000, immunoblot); Homo sapiens [Sopory 2004]
- dimer (2 * 92000, sucrose density gradient centrifugation); Rattus norvegicus [Francis 1988]
- dimer (2 + 93000, SDS-PAGE); Bos taurus [Thomas 1990]
- dimer (full-length PDE6C, X-ray crystallography); Gallus gallus [Martinez 2008]
- monomer (PDE6C GAF A domain is monomeric and does not contain sufficient structural determinants to form a homodimer as found in full-length PDE6C, X-ray crystallography); Gallus gallus [Martinez 2008]
- tetramer; Mus musculus [Davis 2008]
- tetramer (alpha,beta,gamma2, PDE6 consists of two homologous catalytic subunits and two identical regulatory subunits); Lithobates pipiens [Yamazaki 2002]
- tetramer (alpha,beta,gamma2, PDE6 consits of two homologous catalytic subunits and two identical regulatory subunits); Lithobates pipiens [Yamazaki 2002]
- tetramer (alphabeta(gamma)2); Bos taurus [Yamazaki 2010a, Yamazaki 2010b]
- tetramer (alphabeta(gamma)2,PDE6 consistis of catalytic alpha and beta subunits and two inhibitory gamma subunits); Mus musculus [Tsang 2011]
- tetramer (an alpha- and beta-subunit, catalytic and two identical gamma subunits, noncatalytic, no method mentioned); Lithobates catesbeianus, Rhinella marina, Lithobates grylio [Arshavsky 1992]

Molecular weight:
- 10000 Da (x * 10000, SDS-PAGE, isoform PDE6 gamma-subunit); Bos taurus [Guo 2007]
- 100000 Da (about 100000 Da, PDE5A, SDS-PAGE); Sus scrofa [Sasseville 2008]
- 105000 Da (2 * 105000, immunoblot); Homo sapiens [Sopory 2004]
- 125000 Da (recombinant enhanced green fluorescent protein fusion protein of human cone PDE6C); Homo sapiens [Muradov 2009]
- 130000 Da (SDS-PAGE); Drosophila melanogaster [Day 2008]
- 178000 Da (calculated native molecular weight); Bos taurus [Thomas 1990]
- 182000 Da (gel filtration); Mus musculus [Giorgi 1993]
- 182000 Da (gel filtration, sucrose density gradient centrifugation); Mus musculus [Giorgi 1993]
- 200000 Da (gel filtration); Homo sapiens [Sopory 2004]
- 260000 Da (gel filtration); Bombyx mori [Morishima 1975]
- 400000 Da (gel filtration); Rattus norvegicus [Russell 1973]
- 60000 Da (PDE6C immunodetection shows two bands at about 60000 and 85000 Da, SDS-PAGE); Sus scrofa [Sasseville 2008]
- 61756 Da (x * 61756, deduced from nucleotide sequence); Rattus norvegicus [van Staveren 2002]
- 72000 Da (PDE9, SDS-PAGE); Homo sapiens [Almeida 2008]
- 85000 Da (PDE6C immunodetection shows two bands at about 60000 and 85000 Da, SDS-PAGE); Sus scrofa [Sasseville 2008]
- 88000 Da (88000, alpha-subunit + 84000, beta-subunit + 13000-14000, gamma-subunit, SDS-PAGE); Bos taurus [Tar 1994]
- 88000 Da (88000, alpha-subunit, + 84000, beta-subunit, + 1100, gamma-subunit, inhibitory, SDS-PAGE); Bos taurus [Hurley 1982a]
- 90000-99000 Da (the antibody against PDE5 recognizes a 90000/99000 Da doublet band, SDS-PAGE); Rattus norvegicus [Toque 2009]
- 92000 Da (2 * 92000, sucrose density gradient centrifugation); Rattus norvegicus [Francis 1988]
- 98000 Da (theoretical value); Rattus norvegicus [Dadvar 2009]
- 98000 Da (x * 98000, immunoblot); Mus musculus [Giordano 2001]
- 99000 Da (x * 99000, SDS-PAGE of recombinant His-tagged protein); Homo sapiens [Zoraghi 2007]

pH optimum:
- 7.5; Bacillus licheniformis, Homo sapiens, Oryctolagus cuniculus, Canis lupus familiaris [Hwang 1974, Wang 2001]
- 7.5-8; Bacillus licheniformis [Hwang 1974]
- 8.3 (with Tris-acetate as buffer); Bombyx mori [Morishima 1975]

pH range:
- 6-8.5 (almost no activity at pH 6.0 and 8.5, respectively); Homo sapiens [Wang 2001]
- 6.5-8.5 (almost no activity at pH 6.5 and pH 8.5, respectively); Canis lupus familiaris [Wang 2001]
- 6.5-8.5 (very low activity at pH 6.5 and 8.5, respectively); Oryctolagus cuniculus [Wang 2001]
- 7-8 (3fold increase in activity from pH 7 to pH 8); Strongylocentrotus purpuratus [Su 2006]

Stability:
- 5 mM beta-mercaptoethanol and bovine serum albumin; Bombyx mori [Morishima 1975]
- mercaptoethanol, stabilization; Bombyx mori [Morishima 1975]
- traysylol, protease inhibitor, stabilization; Cavia porcellus [Methven 1980]

Storage:
- -20°C, 10 mM morpholinopropanesulfonic acid, 1.5 mM MgCl2, 0.1 mM phenylmethylsulfonyl fluoride, 1 mM dithiothreitol, 50% glycerol, pH 7.5, more than 6 months; Bos taurus [Hurley 1982a]
- -20°C, 40% glycerol, 10 mM MOPS, 2 mM MgCl2, 1 mM dithiothreitol, at pH 7.5; Bos taurus [Tar 1994]
- -20°C, purified isoenzyme PDE6R and PDE6C can be stored for several months with minimal loss of activity; Bos taurus [Pentia 2005]
- 0°C; Bombyx mori [Morishima 1975]

Crystal structure:
- chimaeric PDE5/PDE6 catalytic domain complexed with sildenafil or 3-isobutyl-1-methylxanthine and the Pgamma-inhibitory peptide Pgamma70-87, hanging drop vapor diffusion method, using 100 mM Tris (pH 8.5), 200 mM MgSO4, 12% (w/v) PEG-3350, and 2.5% (v/v) ethanol, at 4°C; Bos taurus [Barren 2009]
- crystals of PDE5A1 complexed with the inhibitors sildenafil, tadalafil or vardenafil, PDE5A1-inhibitor complex crystals are grown at 4°C by hanging-drop vapour diffusion, adding 0.001 ml protein solution containing 10 mg/ml protein in 25 mM Tris-HCl, pH 7.5, 100 mM NaCl and 5 mM dithiothreitol, to 0.001 ml well solution consisting of 100 mM Tris-HCl, pH 7.2-7.5, 200 mM MgCl2 and 6-9% polyethylene glycol 8000, crystals diffract to 2.3-2.8 A; Homo sapiens [Sung 2003]
- GAF A domain of PDE6C, sitting drop vapour diffusion method, using 1.5-1.8 M ammonium sulfate, 0.1 M sodium acetate, pH 4.5-5.0; Gallus gallus [Martinez 2008]
- hanging drop method, PDE5A1 in complex with the nonselective inhibitor 3-isobutyl-1-methylxanthine; Homo sapiens [Huai 2004]
- molecular dynamics simulations based on crystal structure PDB code 1RKP. The second bridging ligand in the active site is HO- rather than H2O, serving as a nucleophile to initialize the catalytic hydrolysis of cGMP; Homo sapiens [Xiong 2006]

Cloning:
- baculovirus-expressed PDE5 in Sf9 cells; Bos taurus [Sudo 2000]
- catalytic domain (COOH-terminal half-containing the catalytic domain Thr540-Ile949), expression in bacteria; Strongylocentrotus purpuratus [Su 2006]
- chimaeric PDE5/PDE6 catalytic domain is expressed in Escherichia coli BL21-codon plus cells; Bos taurus [Barren 2009]
- cloning of cDNA, expression of PDE5A GAF domain in Escherichia coli; Homo sapiens [Sopory 2003]
- cloning of cDNA, expression of PDE9A5 in HEK293 cells; Homo sapiens [Wang 2003]
- cloning of cGMP-binding domain and expression as GST-fusion protein in Escherichia coli; Homo sapiens [Liu 2002]
- cloning of EST; Rattus norvegicus [van Staveren 2002]
- cloning of rod PDE6 alpha and beta subunits and cone PDE6alpha', expression in Sf9 cells; Homo sapiens [Zhang 2004]
- ectopic expression of the enhanced green fluorescent protein fusion protein of human cone PDE6C in rods of transgenic Xenopus laevis; Homo sapiens [Muradov 2009]
- expressed in Escherichia coli; Homo sapiens [Song 2008]
- expressed in Escherichia coli BL21(DE3) cells; Gallus gallus [Martinez 2008]
- expressed in Escherichia coli RosettaTM2 cells; Homo sapiens [Kuechler 2018]
- expression in Drosophila S2 cells; Drosophila melanogaster [Day 2005]
- expression in Escherichia coli; Bos taurus, Plasmodium falciparum, Gallus gallus [Artemyev 1996, Otto-Bruc 1993, Yuasa 2005, Huang 2004]
- expression in Sf9 system; Bos taurus [Blount 2007]
- expression of DdPDE3 catalytic domain in Escherichia coli and Dictyostelium; Dictyostelium discoideum [Kuwayama 2001]
- expression of his-tagged protein in baculovirus/Sf9 system; Homo sapiens [Zoraghi 2007]
- expression of isoform PDE5A1 in COS-7 cells; Homo sapiens [Dell'Agli 2005]
- expression of isoform PDE6 gamma-subunit in Escherichia coli as an intein-fusion with chitin binding domain. Preparation of homogeneous and isotopically labeled protein for NMR analysis; Bos taurus [Guo 2007]
- expression of PDE isoenzymes PDEA1, PDEA2 and PDEA3 in COS-7 cells; Homo sapiens [Lin 2000]
- expression of PDE5 in Sf9 insect cells; Bos taurus [Francis 2000]
- expression of PdeD-YFP fusion protein in Escherichia coli and Dictyostelium; Dictyostelium discoideum [Meima 2002]
- expression of the catalytic domain of PDE5A1 in Escherichia coli; Homo sapiens [Sung 2003]
- fusion protein of wild-type and mutant F163A GAFa domain of enzyme to Green Fluorescent Protein or Renilla luciferase; Homo sapiens [Biswas 2008]
- generation of transgenic animals with targeted expression of DmPDE6 to tubule type I (principal) cells. This reveals localization of DmPDE6 primarily at the apical membranes. Overexpression of DmPDE6 results in elevated cG-PDE activity and decreased tubule cGMP content. Such targeted overexpression of DmPDE6 creates phenotype that manifests itself in inhibition of the active transport and efflux of cGMP by tubules; Drosophila sp. (in: flies) [Day 2006]
- overexpression of enzyme gamma subunit in mouse; Mus musculus [Tsang 2006]
- splice variants PDE5A1 and PDE5A2; Homo sapiens [Sopory 2004]

Purification:
- 4093fold; Rattus norvegicus [Francis 1988]
- anion exchange chromatography; Bos taurus [Goncalves 2009]
- chitin column chromatography; Homo sapiens [Song 2008]
- DEAE-Sepharose, Blue-Sepharose, calmodulin-conjugated Sepharose, partially purified; Rattus norvegicus [Okada 2002]
- epoxy-Sepharose cGMP affinity resin column chromatography; Gallus gallus [Martinez 2008]
- expression of isoform PDE6 gamma-subunit in Escherichia coli, preparation of homogeneous and isotopically labeled protein for NMR analysis; Bos taurus [Guo 2007]
- GSH-Sepharose column chromatography and Superdex 75 gel filtration; Homo sapiens [Kuechler 2018]
- immunoprecipitation with Dynabeads with Protein G; Homo sapiens [Muradov 2009]
- Mono Q, gel filtration, partially purified from N18TG2 and NG108-15 neuroblastoma cells; Mus musculus [Giordano 2001]
- Mono Q, partially purified; Homo sapiens, Oryctolagus cuniculus, Canis lupus familiaris [Wang 2001]
- Ni-NTA agarose column chromatography; Homo sapiens, Bos taurus [Reingruber 2008]
- NiSO4-charged His-bind resin column chromatography and benzamidine Sepharose column chromatography; Bos taurus [Barren 2009]
- partial, 9fold; Strongylocentrotus purpuratus [Utarabhand 1993]
- partially purified; Dictyostelium [Bosgraaf 2002]
- partially purified by Q-Sepharose column chromatography; Cavia porcellus [Chan 2008]
- purified without addition of cAMP or cGMP by Superose-12 gel filtration; Mus musculus [Heikaus 2008]
- recombinant catalytic domain of PDE5A1; Homo sapiens [Sung 2003]
- recombinant PDE5; Bos taurus [Francis 2000]
- retinal isoenzymes PDE6R form retinal rods and PDE6C from retinal cones; Bos taurus [Pentia 2005]

Application:
- analysis (fusion protein of wild-type and mutant F163A GAFa domain of enzyme to Green Fluorescent Protein or Renilla luciferase for use in bioluminescence resonance energy transfer assay BRET as a biosensor of cGMP. BRET ratios of wild-type, but not mutant F163A, increase in presence of cGMP, but not cAMP); Homo sapiens [Biswas 2008]
- medicine (5 mg/kg/day sildenafil citrate administration to rats with acetic acid-induced colitis prevents lipid peroxidation, oxidant generation, cytokine production and neutrophil accumulation); Rattus norvegicus [Iseri 2009]
- medicine (PDE5 inhibition is an efficacious option for the treatment of erectile dysfunction); Homo sapiens [Gur 2008]
- medicine (PDE5 inhibition suppresses RhoA/Rho-associated kinase-mediated MMP-2 production by pulmonary artery smooth muscle cells, which may contribute to the regulation of pulmonary vascular remodelling. Thus, PDE5 inhibition may benefit patients with pulmonary hypertension through multiple mechanisms of action); Rattus norvegicus [Sun 2010]
- medicine (PDE5 inhibitor sildenafil prevents indomethacin-induced small-intestinal ulceration in rats, via a nitric oxide/cGMP-dependent mechanism); Rattus norvegicus [Kato 2009]
- medicine (PDE5 inhibitors enhance exogenous and endogenous nitric oxide-mediated relaxation in the rat anococcygeus muscle); Rattus norvegicus [Toque 2009]
- medicine (PDE5 inhibitors show a potential antifibrotic affect against Peyronie's disease plaque in animal models); Homo sapiens [Al-Shaiji 2009]
- medicine (PDE5-inhibitors can improve both lower urinary tract symptoms and erectile dysfunction by targeting various points in the different pathways by increasing cGMP or blocking the effects of norepinephrine and other secondary messengers); Homo sapiens [Koehler 2009]
- medicine (application of 10 mg vardenafil inhibits sphincter of Oddi motility in patients with suspected sphincter of Oddi dysfunction and reduces basal sphincter of Oddi pressure, without significant adverse effects); Homo sapiens [Cheon 2009]
- medicine (by blocking isoform PDE5, vardenafil may be used in bladder dysfunction by ameliorating irritative lower urinary tract symptoms); Rattus norvegicus [Filippi 2007]
- medicine (chronic treatment with a high dose (80 mg/kg) of vardenafil protects the rat bladder from bladder outlet obstruction-induced contractile dysfunction to carbachol); Rattus norvegicus [Matsumoto 2009]
- medicine (enzyme inhibitors can reverse the time-dependent forgetting in the object recognition test. The efficacy of the different inhibitors is dependent on the time point of administration after acquisition. Support for a role for cGMP in early stages of memory formation and for cAMP in the late stages of memory formation); Rattus norvegicus [Rutten 2007]
- medicine (enzyme isoform PDE5 mRNA and protein are markedly upregulated in hypertrophied human right ventricle); Homo sapiens [Nagendran 2007]
- medicine (enzyme isoform PDE5 mRNA and protein are markedly upregulated in hypertrophied myocardium. Inhibition by sildenafil or MY-5445 significantly increases contractility in hypertrophied myocardium, but not in normal. Protein kinase G is suppressed in hypertrophied myocardium); Rattus norvegicus [Nagendran 2007]
- medicine (estrogen withdrawal, but not testosterone withdrawal, is a risk factor for PDE5 inhibitor-induced flushing); Mus musculus [Sejima 2009]
- medicine (impaired vascular cGMP signalling contributes to the development of diabetic vascular and cardiac dysfunction, which can be prevented by chronic phosphodiesterase-5 inhibition); Rattus norvegicus [Radovits 2009]
- medicine (in end-stage congestive cardiac failure, intravenous sildenafil causes reduction in systemic and pulmonary vascular resistance, sildenafil has a suitable hemodynamic profile for testing of reversibility of secondary pulmonary hypertension in congestive cardiac failure); Homo sapiens [Botha 2009]

References:
[Giorgi 1993] Giorgi, M.; Caniglia, C.; Scarsella, G.; Augusti-Tocco, G. Characterization of 3':5' cyclic nucleotide phosphodiesterase activities of mouse neuroblastoma N18TG2 cells (1993), FEBS Lett., 324, 76-80.
[Francis 1988] Francis, S.H.; Corbin, J.D. Purification of cGMP-binding protein phosphodiesterase from rat lung (1988), Methods Enzymol., 159, 722-729.
[Hurley 1982a] Hurley, J.B.; Stryer, L. Purification and characterization of the gamma regulatory subunit of the cyclic GMP phosphodiesterase from retinal rod outer segments (1982), J. Biol. Chem., 257, 11094-11099.
[Methven 1980] Methven, P.; Lemon, M.; Bhoola, K. The metabolism of cyclic nucleotides in the guinea-pig pancreas. Cyclic AMP phosphodiesterase and cyclic GMP phosphodiesterase (1980), Biochem. J., 186, 491-498.
[Morishima 1975] Morishima, I. Cylic nucleotide phosphodiesterase in silkworm. Characterization of cyclic GMP phosphodiesterase (1975), Biochim. Biophys. Acta, 410, 310-317.
[Hwang 1974] Hwang, T.C.; Clark, V.L.; Bernlohr, R.W. Guanosine 3',5'-cyclic monophosphate phosphodiesterase activity of Bacillus licheniformis (1974), Biochem. Biophys. Res. Commun., 58, 707-713.
[Russell 1973] Russell, T.R.; Terasaki, W.L.; Appleman, M.M. Separate phosphodiesterases for the hydrolysis of cyclic adenosine 3,5-monophosphate and cyclic guanosine 3,5-monophosphate in rat liver (1973), J. Biol. Chem., 248, 1334-1340.
[Artemyev 1996] Artemyev, N.O.; Natochin, M.; Busman, M.; Schey, K.L.; Ha mM, H.E. Mechanism of photoreceptor cGMP phosphodiesterase inhibition by its gamma subunits (1996), Proc. Natl. Acad. Sci. USA, 93, 5407-5412.
[Thomas 1990] Thomas, M.K.; Francis, S.H.; Corbin, J.D. Characterization of a purified bovine lung cGMP-binding cGMP phosphodiesterase (1990), J. Biol. Chem., 265, 14964-14970.
[Arshavsky 1992] Arshavsky, V.Y.; Dumke, C.L.; Bownds, M.D. Noncatalytic cGMP-binding sites of amphibian rod cGMP phosphodiesterase control interaction with its inhibitory gamma-subunits (1992), J. Biol. Chem., 267, 24501-24507.
[Tar 1994] Tar, A.; Ting, T.D.; Ho, Y.K. Purification of bovine retinal cGMP phosphodiesterase (1994), Methods Enzymol., 238, 3-12.
[Otto-Bruc 1993] Otto-Bruc, A.; Antonny, B.; Vuong, T.M.; Chardin, P.; Chabre, M. Interaction between the retinal cyclic GMP phosphodiesterase inhibitor and transducin. Kinetics and affinity studies (1993), Biochemistry, 32, 8636-8645.
[Utarabhand 1993] Utarabhand, P. Partial purification of cyclic guanosine monophosphate phosphodiesterase from sea urchin (Strongylocentrotus purpuratus) sperm (1993), Comp. Biochem. Physiol. B, 104, 577-581.
[Lin 2000] Lin, C.S.; Lau, A.; Tu, R.; Lue, T.F. Expression of three isoforms of cGMP-binding cGMP-specific phosphodiesterase (PDE5) in human penile cavernosum (2000), Biochem. Biophys. Res. Commun., 268, 628-635.
[Kuwayama 2001] Kuwayama, H.; Snippe, H.; Derks, M.; Roelofs, J.; Van Haastert, P.J. Identification and characterization of DdPDE3, a cGMP-selective phosphodiesterase from Dictyostelium (2001), Biochem. J., 353, 635-644.
[Sudo 2000] Sudo, T.; Tachibana, K.; Toga, K.; Tochizawa, S.; Inoue, Y.; Kimura, Y.; Hidaka, H. Potent effects of novel anti-platelet aggregatory cilostamide analogues on recombinant cyclic nucleotide phosphodiesterase isozyme activity (2000), Biochem. Pharmacol., 59, 347-356.
[Francis 2000] Francis, S.H.; Turko, I.V.; Grimes, K.A.; Corbin, J.D. Histidine-607 and histidine-643 provide important interactions for metal support of catalysis in phosphodiesterase-5 (2000), Biochemistry, 39, 9591-9596.
[Okada 2002] Okada, D.; Asakawa, S. Allosteric activation of cGMP-specific, cGMP-binding phosphodiesterase (PDE5) by cGMP (2002), Biochemistry, 41, 9672-9679.
[Giordano 2001] Giordano, D.; De Stefano, M.E.; Citro, G.; Modica, A.; Giorgi, M. Expression of cGMP-binding cGMP-specific phosphodiesterase (PDE5) in mouse tissues and cell lines using an antibody against the enzyme amino-terminal domain (2001), Biochim. Biophys. Acta, 1539, 16-27.
[Liu 2002] Liu, L.; Underwood, T.; Li, H.; Pamukcu, R.; Thompson, W.J. Specific cGMP binding by the cGMP binding domains of cGMP-binding cGMP specific phosphodiesterase (2002), Cell. Signal., 14, 45-51.
[Sopory 2004] Sopory, S.; Kaur, T.; Visweswariah, S.S. The cGMP-binding, cGMP-specific phosphodiesterase (PDE5): intestinal cell expression, regulation and role in fluid secretion (2004), Cell. Signal., 16, 681-692.
[Sopory 2003] Sopory, S.; Balaji, S.; Srinivasan, N.; Visweswariah, S.S. Modeling and mutational analysis of the GAF domain of the cGMP-binding, cGMP-specific phosphodiesterase, PDE5 (2003), FEBS Lett., 539, 161-166.
[Wang 2003] Wang, P.; Wu, P.; Egan, R.W.; Billah, M.M. Identification and characterization of a new human type 9 cGMP-specific phosphodiesterase splice variant (PDE9A5). Differential tissue distribution and subcellular localization of PDE9A variants (2003), Gene, 314, 15-27.
[Yamazaki 2002] Yamazaki, M.; Li, N.; Bondarenko, V.A.; Yamazaki, R.K.; Baehr, W.; Yamazaki, A. Binding of cGMP to GAF domains in amphibian rod photoreceptor cGMP phosphodiesterase (PDE). Identification of GAF domains in PDE alphabeta subunits and distinct domains in the PDE gamma subunit involved in stimulation of cGMP binding to GAF domains (2002), J. Biol. Chem., 277, 40675-40686.
[van Staveren 2002] van Staveren, W.C.; Glick, J.; Markerink-van Ittersum, M.; Shimizu, M.; Beavo, J.A.; Steinbusch, H.W.; de Vente, J. Cloning and localization of the cGMP-specific phosphodiesterase type 9 in the rat brain (2002), J. Neurocytol., 31, 729-741.
[Wang 2001] Wang, P.; Wu, P.; Myers, J.G.; Stamford, A.; Egan, R.W.; Billah, M.M. Characterization of human, dog and rabbit corpus cavernosum type 5 phosphodiesterases (2001), Life Sci., 68, 1977-1987.
[Cote 2000] Cote, R.H. Kinetics and regulation of cGMP binding to noncatalytic binding sites on photoreceptor phosphodiesterase (2000), Methods Enzymol., 315, 646-672.
[Meima 2002] Meima, M.E.; Biondi, R.M.; Schaap, P. Identification of a novel type of cGMP phosphodiesterase that is defective in the chemotactic stmF mutants (2002), Mol. Biol. Cell, 13, 3870-3877.
[Bosgraaf 2002] Bosgraaf, L.; Russcher, H.; Snippe, H.; Bader, S.; Wind, J.; Van Haastert, P.J.M. Identification and characterization of two unusual cGMP-stimulated phosphodiesterases in Dictyostelium (2002), Mol. Biol. Cell, 13, 3878-3889.
[Sung 2003] Sung, B.J.; Hwang, K.Y.; Jeon, Y.H.; Lee, J.I.; Heo, Y.S.; Kim, J.H.; Moon, J.; Yoon, J.M.; Hyun, Y.L.; Kim, E.; Eum, S.J.; Park, S.Y.; Lee, J.O.; Lee, T.G.; Ro, S.; Cho, J.M. Structure of the catalytic domain of human phosphodiesterase 5 with bound drug molecules (2003), Nature, 425, 98-102.
[Day 2005] Day, J.P.; Dow, J.A.T.; Houslay, M.D.; Davies, S.A. Cyclic nucleotide phosphodiesterases in Drosophila melanogaster (2005), Biochem. J., 388, 333-342.
[Yuasa 2005] Yuasa, K.; Mi-Ichi, F.; Kobayashi, T.; Yamanouchi, M.; Kotera, J.; Kita, K.; Omori, K. PfPDE1, a novel cGMP-specific phosphodiesterase from the human malaria parasite Plasmodium falciparum (2005), Biochem. J., 392, 221-229.
[Day 2006] Day, J.P.; Houslay, M.D.; Davies, S.A. A novel role for a Drosophila homologue of cGMP-specific phosphodiesterase in the active transport of cGMP (2006), Biochem. J., 393, 481-488.
[Zhang 2004] Zhang, J.; Kuvelkar, R.; Wu, P.; Egan, R.W.; Billah, M.M.; Wang, P. Differential inhibitor sensitivity between human recombinant and native photoreceptor cGMP-phosphodiesterases (PDE6s) (2004), Biochem. Pharmacol., 68, 867-873.
[Dell'Agli 2005] Dell'Agli, M.; Galli, G.V.; Vrhovsek, U.; Mattivi, F.; Bosisio, E. In vitro inhibition of human cGMP-specific phosphodiesterase-5 by polyphenols from red grapes (2005), J. Agric. Food Chem., 53, 1960-1965.
[Huai 2004] Huai, Q.; Liu, Y.; Francis, S.H.; Corbin, J.D.; Ke, H. Crystal structures of phosphodiesterases 4 and 5 in complex with inhibitor 3-isobutyl-1-methylxanthine suggest a conformation determinant of inhibitor selectivity (2004), J. Biol. Chem., 279, 13095-13101.
[Huang 2004] Huang, D.; Hinds, T.R.; Martinez, S.E.; Doneanu, C.; Beavo, J.A. Molecular determinants of cGMP binding to chicken cone photoreceptor phosphodiesterase (2004), J. Biol. Chem., 279, 48143-48151.
[Pentia 2005] Pentia, D.C.; Hosier, S.; Collupy, R.A.; Valeriani, B.A.; Cote, R.H. Purification of PDE6 isozymes from mammalian retina (2005), Methods Mol. Biol., 307, 125-140.
[Su 2006] Su, Y.H.; Vacquier, V.D. Cyclic GMP-specific phosphodiesterase-5 regulates motility of sea urchin spermatozoa (2006), Mol. Biol. Cell, 17, 114-121.
[Zoraghi 2007] Zoraghi, R.; Francis, S.H.; Corbin, J.D. Critical amino acids in phosphodiesterase-5 catalytic site that provide for high-affinity interaction with cyclic guanosine monophosphate and inhibitors (2007), Biochemistry, 46, 13554-13563.
[Biswas 2008] Biswas, K.H.; Sopory, S.; Visweswariah, S.S. The GAF domain of the cGMP-binding, cGMP-specific phosphodiesterase (PDE5) is a sensor and a sink for cGMP (2008), Biochemistry, 47, 3534-3543.
[Xiong 2006] Xiong, Y.; Lu, H.T.; Li, Y.; Yang, G.F.; Zhan, C.G. Characterization of a catalytic ligand bridging metal ions in phosphodiesterases 4 and 5 by molecular dynamics simulations and hybrid quantum mechanical/molecular mechanical calculations (2006), Biophys. J., 91, 1858-1867.
[Murthy 2008a] Murthy, K.S. Contractile agonists attenuate cGMP levels by stimulating phosphorylation of cGMP-specific PDE5; an effect mediated by RhoA/PKC-dependent inhibition of protein phosphatase 1 (2008), Br. J. Pharmacol., 2008, 1-11.
[Nagendran 2007] Nagendran, J.; Archer, S.L.; Soliman, D.; Gurtu, V.; Moudgil, R.; Haromy, A.; St Aubin, C.; Webster, L.; Rebeyka, I.M.; Ross, D.B.; Light, P.E.; Dyck, J.R.; Michelakis, E.D. Phosphodiesterase type 5 is highly expressed in the hypertrophied human right ventricle, and acute inhibition of phosphodiesterase type 5 improves contractility (2007), Circulation, 116, 238-248.
[Filippi 2007] Filippi, S.; Morelli, A.; Sandner, P.; Fibbi, B.; Mancina, R.; Marini, M.; Gacci, M.; Vignozzi, L.; Vannelli, G.B.; Carini, M.; Forti, G.; Maggi, M. Characterization and functional role of androgen-dependent PDE5 activity in the bladder (2007), Endocrinology, 148, 1019-1029.
[Rutten 2007] Rutten, K.; Prickaerts, J.; Hendrix, M.; van der Staay, F.J.; Sik, A.; Blokland, A. Time-dependent involvement of cAMP and cGMP in consolidation of object memory: studies using selective phosphodiesterase type 2, 4 and 5 inhibitors (2007), Eur. J. Pharmacol., 558, 107-112.
[Wilson 2006] Wilson, S.J.; Smyth, E.M. Internalization and recycling of the human prostacyclin receptor is modulated through its isoprenylation-dependent interaction with the delta subunit of cGMP phosphodiesterase 6 (2006), J. Biol. Chem., 281, 11780-11786.
[Guo 2006] Guo, L.W.; Muradov, H.; Hajipour, A.R.; Sievert, M.K.; Artemyev, N.O.; Ruoho, A.E. The inhibitory gamma subunit of the rod cGMP phosphodiesterase binds the catalytic subunits in an extended linear structure (2006), J. Biol. Chem., 281, 15412-15422.
[Grant 2006] Grant, J.E.; Guo, L.W.; Vestling, M.M.; Martemyanov, K.A.; Arshavsky, V.Y.; Ruoho, A.E. The N terminus of GTP gamma S-activated transducin alpha-subunit interacts with the C terminus of the cGMP phosphodiesterase gamma-subunit (2006), J. Biol. Chem., 281, 6194-6202.
[Tsang 2006] Tsang, S.H.; Woodruff, M.L.; Chen, C.K.; Yamashita, C.Y.; Cilluffo, M.C.; Rao, A.L.; Farber, D.B.; Fain, G.L. GAP-independent termination of photoreceptor light response by excess gamma subunit of the cGMP-phosphodiesterase (2006), J. Neurosci., 26, 4472-4480.
[Blount 2007] Blount, M.A.; Zoraghi, R.; Bessay, E.P.; Beasley, A.; Francis, S.H.; Corbin, J.D. Conversion of phosphodiesterase-5 (PDE5) catalytic site to higher affinity by PDE5 inhibitors (2007), J. Pharmacol. Exp. Ther., 323, 730-737.
[Guo 2007] Guo, L.W.; Assadi-Porter, F.M.; Grant, J.E.; Wu, H.; Markley, J.L.; Ruoho, A.E. One-step purification of bacterially expressed recombinant transducin alpha-subunit and isotopically labeled PDE6 gamma-subunit for NMR analysis (2007), Protein Expr. Purif., 51, 187-197.
[Day 2008] Day, J.P.; Cleghon, V.; Houslay, M.D.; Davies, S.A. Regulation of a Drosophila melanogaster cGMP-specific phosphodiesterase by prenylation and interaction with a prenyl-binding protein (2008), Biochem. J., 414, 363-374.
[Almeida 2008] Almeida, C.B.; Traina, F.; Lanaro, C.; Canalli, A.A.; Saad, S.T.; Costa, F.F.; Conran, N. High expression of the cGMP-specific phosphodiesterase, PDE9A, in sickle cell disease (SCD) and the effects of its inhibition in erythroid cells and SCD neutrophils (2008), Br. J. Haematol., 142, 836-844.
[Sasseville 2008] Sasseville, M.; Cote, N.; Gagnon, M.C.; Richard, F.J. Up-regulation of 3',5'-cyclic guanosine monophosphate-specific phosphodiesterase in the porcine cumulus-oocyte complex affects steroidogenesis during in vitro maturation (2008), Endocrinology, 149, 5568-5576.
[Chan 2008] Chan, A.L.; Huang, H.L.; Chien, H.C.; Chen, C.M.; Lin, C.N.; Ko, W.C. Inhibitory effects of quercetin derivatives on phosphodiesterase isozymes and high-affinity [3H]-rolipram binding in guinea pig tissues (2008), Invest. New Drugs, 26, 417-424.
[Davis 2008] Davis, R.J.; Tosi, J.; Janisch, K.M.; Kasanuki, J.M.; Wang, N.K.; Kong, J.; Tsui, I.; Cilluffo, M.; Woodruff, M.L.; Fain, G.L.; Lin, C.S.; Tsang, S.H. Functional rescue of degenerating photoreceptors in mice homozygous for a hypomorphic cGMP phosphodiesterase 6 b allele (Pde6bH620Q) (2008), Invest. Ophthalmol. Vis. Sci., 49, 5067-5076.
[Heikaus 2008] Heikaus, C.C.; Stout, J.R.; Sekharan, M.R.; Eakin, C.M.; Rajagopal, P.; Brzovic, P.S.; Beavo, J.A.; Klevit, R.E. Solution structure of the cGMP binding GAF domain from phosphodiesterase 5: insights into nucleotide specificity, dimerization, and cGMP-dependent conformational change (2008), J. Biol. Chem., 283, 22749-22759.
[Martinez 2008] Martinez, S.E.; Heikaus, C.C.; Klevit, R.E.; Beavo, J.A. The structure of the GAF A domain from phosphodiesterase 6C reveals determinants of cGMP binding, a conserved binding surface, and a large cGMP-dependent conformational change (2008), J. Biol. Chem., 283, 25913-25919.
[Reingruber 2008] Reingruber, J.; Holcman, D. Estimating the rate constant of cyclic GMP hydrolysis by activated phosphodiesterase in photoreceptors (2008), J. Chem. Phys., 129, 145102.
[Song 2008] Song, J.; Guo, L.W.; Muradov, H.; Artemyev, N.O.; Ruoho, A.E.; Markley, J.L. Intrinsically disordered gamma-subunit of cGMP phosphodiesterase encodes functionally relevant transient secondary and tertiary structure (2008), Proc. Natl. Acad. Sci. USA, 105, 1505-1510.
[Goncalves 2009] Goncalves, R.L.; Lugnier, C.; Keravis, T.; Lopes, M.J.; Fantini, F.A.; Schmitt, M.; Cortes, S.F.; Lemos, V.S. The flavonoid dioclein is a selective inhibitor of cyclic nucleotide phosphodiesterase type 1 (PDE1) and a cGMP-dependent protein kinase (PKG) vasorelaxant in human vascular tissue (2009), Eur. J. Pharmacol., 620, 78-83.
[Matsumoto 2009] Matsumoto, S.; Hanai, T.; Uemura, H.; Levin, R.M. Effects of chronic treatment with vardenafil, a phosphodiesterase 5 inhibitor, on female rat bladder in a partial bladder outlet obstruction model (2009), BJU Int., 103, 987-990.
[Radovits 2009] Radovits, T.; Boemicke, T.; Koekeny, G.; Arif, R.; Loganathan, S.; Kecsan, K.; Korkmaz, S.; Barnucz, E.; Sandner, P.; Karck, M.; Szabo, G. The phosphodiesterase-5 inhibitor vardenafil improves cardiovascular dysfunction in experimental diabetes mellitus (2009), Br. J. Pharmacol., 156, 909-919.
[Dadvar 2009] Dadvar, P.; Kovanich, D.; Folkers, G.E.; Rumpel, K.; Raijmakers, R.; Heck, A.J. Phosphatidylethanolamine-binding proteins, including RKIP, exhibit affinity for phosphodiesterase-5 inhibitors (2009), ChemBioChem, 10, 2654-2662.
[Toque 2009] Toque, H.A.; Priviero, F.B.; Zemse, S.M.; Antunes, E.; Teixeira, C.E.; Webb, R.C. Effect of the phosphodiesterase 5 inhibitors sildenafil, tadalafil and vardenafil on rat anococcygeus muscle: functional and biochemical aspects (2009), Clin. Exp. Pharmacol. Physiol., 36, 358-366.
[Sun 2010] Sun, X.Z.; Li, Z.F.; Liu, Y.; Fang, P.; Li, M.X. Inhibition of cGMP phosphodiesterase 5 suppresses matrix metalloproteinase-2 production in pulmonary artery smooth muscles cells (2010), Clin. Exp. Pharmacol. Physiol., 37, 362-367.
[Kato 2009] Kato, N.; Mashita, Y.; Kato, S.; Mitsufuji, S.; Yoshikawa, T.; Takeuchi, K. Sildenafil, an inhibitor of phosphodiesterase subtype 5, prevents indomethacin-induced small-intestinal ulceration in rats via a NO/cGMP-dependent mechanism (2009), Digest. Dis. Sci., 54, 2346-2356.
[Barren 2009] Barren, B.; Gakhar, L.; Muradov, H.; Boyd, K.K.; Ramaswamy, S.; Artemyev, N.O. Structural basis of phosphodiesterase 6 inhibition by the C-terminal region of the gamma-subunit (2009), EMBO J., 28, 3613-3622.
[Sejima 2009] Sejima, H.; Tominaga, K.; Egawa, T.; Ikeda, M.; Shibuya, K.; Kameyama, N.; Yamauchi, A.; Shuto, H.; Kataoka, Y. Gender differences in tail-skin flushing induced by nitrates and phosphodiesterase type 5 inhibitors in a climacteric mouse model (2009), Eur. J. Pharmacol., 624, 66-70.
[Koehler 2009] Koehler, T.S.; McVary, K.T. The relationship between erectile dysfunction and lower urinary tract symptoms and the role of phosphodiesterase type 5 inhibitors (2009), Eur. Urol., 55, 38-48.
[Gur 2008] Gur, S.; Sikka, S.C.; Hellstrom, W.J. Novel phosphodiesterase-5 (PDE5) inhibitors in the alleviation of erectile dysfunction due to diabetes and ageing-induced oxidative stress (2008), Expert Opin. Investig. Drugs, 17, 855-864.
[Cheon 2009] Cheon, Y.K.; Cho, Y.D.; Moon, J.H.; Im, H.H.; Jung, Y.; Lee, J.S.; Lee, M.S.; Shim, C.S. Effects of vardenafil, a phosphodiesterase type-5 inhibitor, on sphincter of Oddi motility in patients with suspected biliary sphincter of Oddi dysfunction (2009), Gastrointest. Endosc., 69, 1111-1116.
[Muradov 2009] Muradov, H.; Boyd, K.K.; Haeri, M.; Kerov, V.; Knox, B.E.; Artemyev, N.O. Characterization of human cone phosphodiesterase-6 ectopically expressed in Xenopus laevis rods (2009), J. Biol. Chem., 284, 32662-32669.
[Iseri 2009] Iseri, S.O.; Ersoy, Y.; Ercan, F.; Yuksel, M.; Atukeren, P.; Gumustas, K.; Alican, I. The effect of sildenafil, a phosphodiesterase-5 inhibitor, on acetic acid-induced colonic inflammation in the rat (2009), J. Gastroenterol. Hepatol., 24, 1142-1148.
[Botha 2009] Botha, P.; Parry, G.; Dark, J.H.; Macgowan, G.A. Acute hemodynamic effects of intravenous sildenafil citrate in congestive heart failure: comparison of phosphodiesterase type-3 and -5 inhibition (2009), J. Heart Lung Transplant., 28, 676-682.
[Al-Shaiji 2009] Al-Shaiji, T.F.; Brock, G.B. Peyronie’s disease: evolving surgical management and the role of phosphodiesterase 5 inhibitors (2009), ScientificWorldJournal, 9, 822-845.
[Tsang 2011] Tsang, S.H.; Woodruff, M.L.; Lin, C.S.; Jacobson, B.D.; Naumann, M.C.; Hsu, C.W.; Davis, R.J.; Cilluffo, M.C.; Chen, J.; Fain, G.L. Effect of the ILE86TER mutation in the gamma subunit of cGMP phosphodiesterase (PDE6) on rod photoreceptor signaling (2011), Cell. Signal., 24, 181-188.
[Yamazaki 2010a] Yamazaki, A.; Bondarenko, V.A.; Matsuura, I.; Tatsumi, M.; Kurono, S.; Komori, N.; Matsumoto, H.; Hayashi, F.; Yamazaki, R.K.; Usukura, J. Mechanism for the regulation of mammalian cGMP phosphodiesterase6. 1: identification of its inhibitory subunit complexes and their roles (2010), Mol. Cell. Biochem., 339, 215-233.
[Yamazaki 2010b] Yamazaki, A.; Tatsumi, M.; Bondarenko, V.A.; Kurono, S.; Komori, N.; Matsumoto, H.; Matsuura, I.; Hayashi, F.; Yamazaki, R.K.; Usukura, J. Mechanism for the regulation of mammalian cGMP phosphodiesterase6. 2: isolation and characterization of the transducin-activated form (2010), Mol. Cell. Biochem., 339, 235-251.
[Kuechler 2018] Kuechler, P.; Zimmermann, G.; Winzker, M.; Janning, P.; Waldmann, H.; Ziegler, S. Identification of novel PDEdelta interacting proteins (2018), Bioorg. Med. Chem., 26, 1426-1434 .